Reaction catalysed:
- (20S)-protopanaxadiol + reduced [NADPH--hemoprotein reductase] + O2 = (20S)-protopanaxatriol + oxidized [NADPH--hemoprotein reductase] + H2O + H(+)
Rhea reactions: (20S)-protopanaxadiol + reduced [NADPH--hemoprotein reductase] + O2 = (20S)-protopanaxatriol + oxidized [NADPH--hemoprotein reductase] + H2O + H(+) (RHEA:22272)
Cofactors recorded on its proteins: heme (1)
Pathways recorded on its proteins:
- Secondary metabolite biosynthesis; terpenoid biosynthesis (1)

Swiss-Prot proteins (1 in 1 organisms):
- Panax ginseng (Korean ginseng): CYP716A53v2 (I7CT85)

This is EC 1.14.14.121, protopanaxadiol 6-hydroxylase.
Other names: CYP716A53v2; protopanaxatriol synthase
Class: Oxidoreductases (EC 1.-.-.-) > Acting on paired donors, with incorporation or reduction of molecular oxygen. The oxygen incorporated need not be derived from O2 (EC 1.14.-.-) > With reduced flavin or flavoprotein as one donor, and incorporation of one atom of oxygen (EC 1.14.14.-)
Comments:
- A cytochrome P450 (heme-thiolate) protein isolated from the rhizomes of ginseng (Panax ginseng).
- Involved in the biosynthetic pathway of ginsenosides.
- Formerly EC 1.14.13.184.
